Increase, Insulin resistance leads to Increase, Adipose lipolysis
Key event relationship 3721, AOP-Wiki
Upstream event: Increase, Insulin resistance
Downstream event: Increase, Adipose lipolysis

Part of:
- Increased 11β-Hydroxysteroid dehydrogenase type 1 activity leading to MASLD progression via insulin resistance-associated mitochondrial dysfunction (AOP 624)
- Increased 11β-Hydroxysteroid dehydrogenase type 1 activity leading to MASLD progression via insulin resistance-associated oxidative stress (AOP 625)
- Increased 11β-Hydroxysteroid dehydrogenase type 1 activity leading to MASLD progression via insulin resistance-associated endoplasmic reticulum stress (AOP 626)